GMP biosynthesis in Ehrlichia chaffeensis (strain ATCC CRL-10679 / Arkansas)

Class: Purine metabolism

Sub-pathway: GMP from XMP (L-Gln route)
Step 1 of 1: GMP synthase [glutamine-hydrolyzing], gene guaA (ECH_0123), UniProt Q2GHY2, EC 6.3.5.2
  XMP + L-glutamine + ATP + H2O = GMP + L-glutamate + AMP + diphosphate + 2 H(+) [RHEA:11680]
  Function: Catalyzes the synthesis of GMP from XMP.
  Evidence for the pathway: by sequence model
